Pathway: Pentose phosphate pathway
Organism: Homo sapiens
SIGNOR pathway: SIGNOR-PPP

Causal relations, from stimulus to outcome:
- ROS (stimulus) [extracellular] up-regulates NFE2L2 [nuclear factor] (indirect).
  Evidence (PMID 22789539; Homo sapiens, A-549 cell): Nrf2 is a master transcriptional activator of cytoprotective genes. It activates transcription in response to electrophiles and reactive oxygen species (ROS) (Itoh et al., 1997, Uruno and Motohashi, 2011). Under normal conditions, Nrf2 is constantly ubiquitinated by Keap1 and degraded by the proteasome. Exposure to the stimuli inactivates Keap1 and stabilizes Nrf2.
- 2-deoxy-alpha-D-ribose 1-phosphate (small molecule) up-regulates the quantity of 2-deoxy-D-ribose 5-phosphate (small molecule) as its precursor.
  Evidence (PMID 17804405; Homo sapiens): Biochemical characterization of phosphoglucomutase (PGM) isozymes indicated that one of them, designated PGM2 in man (PGM1 in mouse) was more active as a phosphopentomutase than as a phosphoglucomutase, whereas mammalian PGM1 (equivalent to PGM2 in mouse) has a phosphopentomutase activity representing only about 0.2% of its phosphoglucomutase activity. Phosphopentomutase catalyzes the conversion of the nucleoside breakdown products ribose 1-phosphate and deoxyribose 1-phosphate to the corresponding 5-phosphopentoses.
- sedoheptulose (small molecule) up-regulates the quantity of sedoheptulose 7-phosphate (small molecule) as its precursor.
  Evidence (PMID 22682222; Homo sapiens): The sedoheptulose kinase CARKL directs macrophage polarization through control of glucose metabolism. CARKL bridges glycolysis and PPP by catalyzing the formation of S7P from sedoheptulose
- D-ribofuranose (small molecule) up-regulates the quantity of D-ribofuranose 5-phosphate(2-) (small molecule) as its precursor.
  Evidence (PMID 25749547; Homo sapiens): Human ribokinase (RK) is a member of the ribokinase family, and is the first enzyme responsible for D-ribose metabolism, since D-ribose must first be converted into D-ribose-5-phosphate to be further metabolized and incorporated into ATP or other high energy phosphorylated compounds.
- alpha-D-ribose 1-phosphate(2-) (small molecule) up-regulates the quantity of D-ribofuranose 5-phosphate(2-) (small molecule) as its precursor.
  Evidence (PMID 17804405; Homo sapiens): Phosphopentomutase catalyzes the conversion of the nucleoside breakdown products ribose 1-phosphate and deoxyribose 1-phosphate to the corresponding 5-phosphopentoses. The role of phosphopentomutase is to utilize ribose 1-phosphate and deoxyribose 1-phosphate, which are formed by purine nucleoside phosphorylase and uridine phosphorylase. Using catalytic efficiency as a criterion, PGM2 acted more than 10-fold better as a phosphopentomutase (both on deoxyribose 1-phosphate and on ribose 1-phosphate) than as a phosphoglucomutase.
- alpha-D-glucose 6-phosphate(2-) (small molecule) up-regulates the quantity of 6-O-phosphono-D-glucono-1,5-lactone (small molecule) as its precursor.
  Evidence (PMID 24769394; Homo sapiens): G6PD catalyzes the oxidation of glucose-6-phosphate to 6-phosphogluconate and concomitantly reduces NADP+ to NADPH, which is the rate-limiting and primary control step of the NADPH-generating portion in the PPP. Thus, G6PD acts as a guardian of cellular redox potential during oxidative stress
- 2-deoxy-D-ribofuranose 5-phosphate(2-) (small molecule) up-regulates the quantity of D-glyceraldehyde 3-phosphate(2-) (small molecule) as its precursor.
  Evidence (PMID 25229427; Homo sapiens): Deoxyribose-phosphate aldolase (EC 4.1.2.4), which converts 2-deoxy-d-ribose-5-phosphate into glyceraldehyde-3-phosphate and acetaldehyde, belongs to the core metabolism of living organisms. his study provides the first experimental evidence that DERA, which is mainly expressed in lung, liver and colon, is the human deoxyribose phosphate aldolase.
- PGLS (6-phosphogluconolactonase) up-regulates the quantity of 6-phospho-D-gluconate (small molecule) by chemical modification.
  Evidence (PMID 31586547; Homo sapiens): The second enzyme in the oxiPPP, 6-phosphogluconolactonase (PGLS), converts 6PGL to 6-phosphogluconate (6PG).
- ME2 (NAD-dependent malic enzyme, mitochondrial) up-regulates the quantity of NADPH(4-) (small molecule) by chemical modification.
  Evidence (PMID 24769394; Homo sapiens): The major NADPH-producing enzymes in the cell are glucose-6-phosphate dehydrogenase (G6PD) and 6-phosphogluconate dehydrogenase (6PGD) in the pentose phosphate pathway (PPP), malic enzyme (ME) in the pyruvate cycling pathway, and isocitrate dehydrogenase (IDH) in the tricarboxylic acid (TCA) cycle
- ME1 (NADP-dependent malic enzyme) up-regulates the quantity of NADPH(4-) (small molecule) by chemical modification.
  Evidence (PMID 24769394; Homo sapiens): The major NADPH-producing enzymes in the cell are glucose-6-phosphate dehydrogenase (G6PD) and 6-phosphogluconate dehydrogenase (6PGD) in the pentose phosphate pathway (PPP), malic enzyme (ME) in the pyruvate cycling pathway, and isocitrate dehydrogenase (IDH) in the tricarboxylic acid (TCA) cycle
- RPIA (Ribose-5-phosphate isomerase) up-regulates the quantity of D-ribofuranose 5-phosphate(2-) (small molecule) by chemical modification.
  Evidence (PMID 34775382; Homo sapiens): The reversible nonoxidative phase starts with Ru5P that is transformed into ribose-5-phosphate (R5P) by ribulose-5-phosphate isomerase. R5P is an essential component of purine and pyrimidine nucleotides biosynthesis. Ru5P may also be converted into xylulose-5-phosphate by ribulose-5-phosphate-3-epimerase, which was reported to enhance glycolytic flux.
- PRPS1 (Ribose-phosphate pyrophosphokinase 1) up-regulates the quantity of 5-phospho-α-D-ribose 1-diphosphate (small molecule) by chemical modification.
  Evidence (PMID 16939420; Homo sapiens): PRPP (phosphoribosylpyrophosphate) is an important metabolite essential for nucleotide synthesis and PRS (PRPP synthetase) catalyses synthesis of PRPP from R5P (ribose 5-phosphate) and ATP.
- RPEL1 (Ribulose-phosphate 3-epimerase-like protein 1) up-regulates the quantity of D-xylulose 5-phosphate(2-) (small molecule) by chemical modification.
  Evidence (PMID 34775382; Homo sapiens): The reversible nonoxidative phase starts with Ru5P that is transformed into ribose-5-phosphate (R5P) by ribulose-5-phosphate isomerase. R5P is an essential component of purine and pyrimidine nucleotides biosynthesis. Ru5P may also be converted into xylulose-5-phosphate by ribulose-5-phosphate-3-epimerase, which was reported to enhance glycolytic flux.
- RPE (Ribulose-phosphate 3-epimerase) up-regulates the quantity of D-xylulose 5-phosphate(2-) (small molecule) by chemical modification.
  Evidence (PMID 34775382; Homo sapiens): The reversible nonoxidative phase starts with Ru5P that is transformed into ribose-5-phosphate (R5P) by ribulose-5-phosphate isomerase. R5P is an essential component of purine and pyrimidine nucleotides biosynthesis. Ru5P may also be converted into xylulose-5-phosphate by ribulose-5-phosphate-3-epimerase, which was reported to enhance glycolytic flux.
- PGM2 (Phosphopentomutase) up-regulates the quantity of 2-deoxy-D-ribose 5-phosphate (small molecule) by chemical modification.
  Evidence (PMID 17804405; Homo sapiens): Biochemical characterization of phosphoglucomutase (PGM) isozymes indicated that one of them, designated PGM2 in man (PGM1 in mouse) was more active as a phosphopentomutase than as a phosphoglucomutase, whereas mammalian PGM1 (equivalent to PGM2 in mouse) has a phosphopentomutase activity representing only about 0.2% of its phosphoglucomutase activity. Phosphopentomutase catalyzes the conversion of the nucleoside breakdown products ribose 1-phosphate and deoxyribose 1-phosphate to the corresponding 5-phosphopentoses.
- PGM2 up-regulates the quantity of D-ribofuranose 5-phosphate(2-) (small molecule) by chemical modification.
  Evidence (PMID 17804405; Homo sapiens): Phosphopentomutase catalyzes the conversion of the nucleoside breakdown products ribose 1-phosphate and deoxyribose 1-phosphate to the corresponding 5-phosphopentoses. The role of phosphopentomutase is to utilize ribose 1-phosphate and deoxyribose 1-phosphate, which are formed by purine nucleoside phosphorylase and uridine phosphorylase. Using catalytic efficiency as a criterion, PGM2 acted more than 10-fold better as a phosphopentomutase (both on deoxyribose 1-phosphate and on ribose 1-phosphate) than as a phosphoglucomutase.
- RBKS (Ribokinase) up-regulates the quantity of D-ribofuranose 5-phosphate(2-) (small molecule) by chemical modification.
  Evidence (PMID 25749547; Homo sapiens): Human ribokinase (RK) is a member of the ribokinase family, and is the first enzyme responsible for D-ribose metabolism, since D-ribose must first be converted into D-ribose-5-phosphate to be further metabolized and incorporated into ATP or other high energy phosphorylated compounds.
- SHPK (Sedoheptulokinase) up-regulates the quantity of sedoheptulose 7-phosphate (small molecule) by phosphorylation.
  Evidence (PMID 22682222; Homo sapiens): The sedoheptulose kinase CARKL directs macrophage polarization through control of glucose metabolism. CARKL bridges glycolysis and PPP by catalyzing the formation of S7P from sedoheptulose
- DERA (Deoxyribose-phosphate aldolase) up-regulates the quantity of acetaldehyde (small molecule) by chemical modification.
  Evidence (PMID 25229427; Homo sapiens): Deoxyribose-phosphate aldolase (EC 4.1.2.4), which converts 2-deoxy-d-ribose-5-phosphate into glyceraldehyde-3-phosphate and acetaldehyde, belongs to the core metabolism of living organisms. his study provides the first experimental evidence that DERA, which is mainly expressed in lung, liver and colon, is the human deoxyribose phosphate aldolase.
- DERA up-regulates the quantity of D-glyceraldehyde 3-phosphate(2-) (small molecule) by chemical modification.
  Evidence (PMID 25229427; Homo sapiens): Deoxyribose-phosphate aldolase (EC 4.1.2.4), which converts 2-deoxy-d-ribose-5-phosphate into glyceraldehyde-3-phosphate and acetaldehyde, belongs to the core metabolism of living organisms. his study provides the first experimental evidence that DERA, which is mainly expressed in lung, liver and colon, is the human deoxyribose phosphate aldolase.
- MYC (Myc proto-oncogene protein) [nuclear factor] increases the expression of PRPS2 by transcriptional regulation.
  Evidence (PMID 18677108; Homo sapiens): Analysis of in vivo C-MYC interactions with TS, IMPDH2 and PRPS2 genes confirmed that they are direct C-MYC targets. C-MYC depletion did not significantly affect levels of E2F1 protein reported to regulate expression of many S-phase specific genes, but resulted in the repression of several genes encoding enzymes rate-limiting for dNTP metabolism. These included thymidylate synthase (TS), inosine monophosphate dehydrogenase 2 (IMPDH2) and phosphoribosyl pyrophosphate synthetase 2 (PRPS2). C-MYC depletion also resulted in reduction in the amounts of deoxyribonucleoside triphosphates (dNTPs) and inhibition of proliferation.
- MYC [nuclear factor] increases the expression of NFE2L2 [nuclear factor] by transcriptional regulation (indirect).
  Evidence (PMID 29731393; Homo sapiens): Oncogenic proteins that regulate proliferation, such as KRAS, BRAF, and MYC increase the transcription of NRF2
- TP53 (Cellular tumor antigen p53) [nuclear factor] down-regulates the activity of G6PD by binding.
  Evidence (PMID 21336310; Homo sapiens, U2-OS cell, HCT-116 cell): The p53 protein binds to glucose-6-phosphate dehydrogenase (G6PD), the first and rate-limiting enzyme of the PPP, and prevents the formation of the active dimer.
- sedoheptulose 7-phosphate (small molecule) up-regulates the quantity of D-erythrose 4-phosphate(2-) (small molecule) as its precursor.
  Evidence (PMID 19401148; Homo sapiens): Transaldolase (TAL, sedoheptulose 7-phosphate: d-glyceraldehyde 3-phosphate dihydroxyacetone transferase; EC number 2.2.1.2) is a cofactor-less enzyme of the pentose phosphate pathway (PPP) (Fig. 1A and B). It catalyzes the reversible transfer of a three carbon unit ("dihydroxyacetone") between various sugar phosphates (from 3 to 8 carbon atoms in length). Physiological donor compounds are ketose sugar phosphates as fructose 6-phosphate or sedoheptulose 7-phosphate. Acceptor compounds are aldose sugar phosphates as glyceraldehyde 3-phosphate and erythrose 4-phosphate.
- 6-phospho-D-gluconate (small molecule) up-regulates the quantity of D-ribulose 5-phosphate (small molecule) as its precursor.
  Evidence (PMID 34775382; Homo sapiens): 6 PG undergoes oxidative decarboxylation by 6-phosphogluconate dehydrogenase (6PGD) producing Ru5P and the second NADPH molecule.
- 6-O-phosphono-D-glucono-1,5-lactone (small molecule) up-regulates the quantity of 6-phospho-D-gluconate (small molecule) as its precursor.
  Evidence (PMID 31586547; Homo sapiens): The second enzyme in the oxiPPP, 6-phosphogluconolactonase (PGLS), converts 6PGL to 6-phosphogluconate (6PG).
- D-xylulose 5-phosphate(2-) (small molecule) up-regulates the quantity of D-glyceraldehyde 3-phosphate(2-) (small molecule) as its precursor.
  Evidence (PMID 24929114; Homo sapiens): Transketolase (TK, EC 2.2.1.1) is the key rate-limiting enzyme of the non-oxidative branch of the pentose phosphate pathway of carbohydrate transformation. TKs (with the exception of the enzymes of mammalian origin) are characterized by broad substrate specificity. Xylulose 5-phosphate (X5P), fructose 6-phosphate (F6P), erythrulose 4-phosphate, and sedoheptulose 7-phosphate are typical donor substrates of TK; ribose 5-phosphate (R5P), glyceraldehyde 3-phosphate (G3P), and erythrose 4-phosphate are typical acceptor substrates.
- D-glyceraldehyde 3-phosphate(2-) (small molecule) up-regulates the quantity of D-erythrose 4-phosphate(2-) (small molecule) as its precursor.
  Evidence (PMID 19401148; Homo sapiens): Transaldolase (TAL, sedoheptulose 7-phosphate: d-glyceraldehyde 3-phosphate dihydroxyacetone transferase; EC number 2.2.1.2) is a cofactor-less enzyme of the pentose phosphate pathway (PPP) (Fig. 1A and B). It catalyzes the reversible transfer of a three carbon unit ("dihydroxyacetone") between various sugar phosphates (from 3 to 8 carbon atoms in length). Physiological donor compounds are ketose sugar phosphates as fructose 6-phosphate or sedoheptulose 7-phosphate. Acceptor compounds are aldose sugar phosphates as glyceraldehyde 3-phosphate and erythrose 4-phosphate.
- D-ribofuranose 5-phosphate(2-) (small molecule) up-regulates the quantity of sedoheptulose 7-phosphate (small molecule) as its precursor.
  Evidence (PMID 24929114; Homo sapiens): Transketolase (TK, EC 2.2.1.1) is the key rate-limiting enzyme of the non-oxidative branch of the pentose phosphate pathway of carbohydrate transformation. TKs (with the exception of the enzymes of mammalian origin) are characterized by broad substrate specificity. Xylulose 5-phosphate (X5P), fructose 6-phosphate (F6P), erythrulose 4-phosphate, and sedoheptulose 7-phosphate are typical donor substrates of TK; ribose 5-phosphate (R5P), glyceraldehyde 3-phosphate (G3P), and erythrose 4-phosphate are typical acceptor substrates.
- D-ribofuranose 5-phosphate(2-) (small molecule) up-regulates the quantity of 5-phospho-α-D-ribose 1-diphosphate (small molecule) as its precursor.
  Evidence (PMID 16939420; Homo sapiens): PRPP (phosphoribosylpyrophosphate) is an important metabolite essential for nucleotide synthesis and PRS (PRPP synthetase) catalyses synthesis of PRPP from R5P (ribose 5-phosphate) and ATP.
- D-ribofuranose 5-phosphate(2-) (small molecule) up-regulates the activity of Nucleotide_synthesis (phenotype) (indirect).
  Evidence (PMID 31108873; Homo sapiens): De novo biosynthesis of both purines and pyrimidines has been observed to be altered in cancer and requires the generation of 5-phosphoribose-1-pyrophosphate (PRPP), the activated form of ribose derived from ribose 5-phosphate, which is produced through the oxidative and nonoxidative arms of the pentose phosphate pathway (PPP) parallel to glycolysis.
- G6PD (Glucose-6-phosphate 1-dehydrogenase) up-regulates the quantity of 6-O-phosphono-D-glucono-1,5-lactone (small molecule) by chemical modification.
  Evidence (PMID 24769394; Homo sapiens): G6PD catalyzes the oxidation of glucose-6-phosphate to 6-phosphogluconate and concomitantly reduces NADP+ to NADPH, which is the rate-limiting and primary control step of the NADPH-generating portion in the PPP. Thus, G6PD acts as a guardian of cellular redox potential during oxidative stress
- G6PD up-regulates the quantity of NADPH(4-) (small molecule) by chemical modification.
  Evidence (PMID 24769394; Homo sapiens): The major NADPH-producing enzymes in the cell are glucose-6-phosphate dehydrogenase (G6PD) and 6-phosphogluconate dehydrogenase (6PGD) in the pentose phosphate pathway (PPP), malic enzyme (ME) in the pyruvate cycling pathway, and isocitrate dehydrogenase (IDH) in the tricarboxylic acid (TCA) cycle
- PRPS2 (Ribose-phosphate pyrophosphokinase 2) up-regulates the quantity of 5-phospho-α-D-ribose 1-diphosphate (small molecule) by chemical modification.
  Evidence (PMID 16939420; Homo sapiens): PRPP (phosphoribosylpyrophosphate) is an important metabolite essential for nucleotide synthesis and PRS (PRPP synthetase) catalyses synthesis of PRPP from R5P (ribose 5-phosphate) and ATP.
- NFE2L2 (Nuclear factor erythroid 2-related factor 2) [nuclear factor] increases the expression of G6PD by transcriptional regulation (indirect).
  Evidence (PMID 22789539; Homo sapiens): We identified six genes involved in the PPP and NADPH production pathways as direct targets of Nrf2. To identify the target genes of NRF2 responsible for cell proliferation, we performed microarray analysis in A549 cells treated with NRF2 siRNA or control siRNA. We used three independent NRF2 siRNAs and selected genes whose expression levels were reduced to less than 66.7% of that of the control sample by all three siRNAs to minimize off-target effects (Table S1). In addition to the typical target genes of NRF2 encoding detoxifying enzymes and antioxidant proteins (cytoprotective genes), genes whose products are involved in the PPP (glucose-6-phosphate dehydrogenase [G6PD], phosphogluconate dehydrogenase [PGD], transketolase [TKT], and transaldolase 1 [TALDO1]) and de novo nucleotide synthesis (phosphoribosyl pyrophosphate amidotransferase [PPAT] and methylenetetrahydrofolate dehydrogenase 2 [MTHFD2]) were decreased by the NRF2 knockdown (Figure 1B). Genes encoding enzymes for NADPH synthesis (malic enzyme 1 [ME1] and isocitrate dehydrogenase 1 [IDH1]) were also decreased (Figure 1B). We also confirmed the reduction of the enzyme proteins encoded by these genes in the NRF2-knockdown cells (Figure 1C).
- NFE2L2 [nuclear factor] increases the expression of TALDO1 by transcriptional regulation (indirect).
  Evidence (PMID 22789539; Homo sapiens): We identified six genes involved in the PPP and NADPH production pathways as direct targets of Nrf2. To identify the target genes of NRF2 responsible for cell proliferation, we performed microarray analysis in A549 cells treated with NRF2 siRNA or control siRNA. We used three independent NRF2 siRNAs and selected genes whose expression levels were reduced to less than 66.7% of that of the control sample by all three siRNAs to minimize off-target effects (Table S1). In addition to the typical target genes of NRF2 encoding detoxifying enzymes and antioxidant proteins (cytoprotective genes), genes whose products are involved in the PPP (glucose-6-phosphate dehydrogenase [G6PD], phosphogluconate dehydrogenase [PGD], transketolase [TKT], and transaldolase 1 [TALDO1]) and de novo nucleotide synthesis (phosphoribosyl pyrophosphate amidotransferase [PPAT] and methylenetetrahydrofolate dehydrogenase 2 [MTHFD2]) were decreased by the NRF2 knockdown (Figure 1B). Genes encoding enzymes for NADPH synthesis (malic enzyme 1 [ME1] and isocitrate dehydrogenase 1 [IDH1]) were also decreased (Figure 1B). We also confirmed the reduction of the enzyme proteins encoded by these genes in the NRF2-knockdown cells (Figure 1C).
- NFE2L2 [nuclear factor] increases the expression of PGD by transcriptional regulation (indirect).
  Evidence (PMID 22789539; Homo sapiens): We identified six genes involved in the PPP and NADPH production pathways as direct targets of Nrf2. To identify the target genes of NRF2 responsible for cell proliferation, we performed microarray analysis in A549 cells treated with NRF2 siRNA or control siRNA. We used three independent NRF2 siRNAs and selected genes whose expression levels were reduced to less than 66.7% of that of the control sample by all three siRNAs to minimize off-target effects (Table S1). In addition to the typical target genes of NRF2 encoding detoxifying enzymes and antioxidant proteins (cytoprotective genes), genes whose products are involved in the PPP (glucose-6-phosphate dehydrogenase [G6PD], phosphogluconate dehydrogenase [PGD], transketolase [TKT], and transaldolase 1 [TALDO1]) and de novo nucleotide synthesis (phosphoribosyl pyrophosphate amidotransferase [PPAT] and methylenetetrahydrofolate dehydrogenase 2 [MTHFD2]) were decreased by the NRF2 knockdown (Figure 1B). Genes encoding enzymes for NADPH synthesis (malic enzyme 1 [ME1] and isocitrate dehydrogenase 1 [IDH1]) were also decreased (Figure 1B). We also confirmed the reduction of the enzyme proteins encoded by these genes in the NRF2-knockdown cells (Figure 1C).
- NFE2L2 [nuclear factor] increases the expression of TKT by transcriptional regulation (indirect).
  Evidence (PMID 22789539; Homo sapiens): We identified six genes involved in the PPP and NADPH production pathways as direct targets of Nrf2. To identify the target genes of NRF2 responsible for cell proliferation, we performed microarray analysis in A549 cells treated with NRF2 siRNA or control siRNA. We used three independent NRF2 siRNAs and selected genes whose expression levels were reduced to less than 66.7% of that of the control sample by all three siRNAs to minimize off-target effects (Table S1). In addition to the typical target genes of NRF2 encoding detoxifying enzymes and antioxidant proteins (cytoprotective genes), genes whose products are involved in the PPP (glucose-6-phosphate dehydrogenase [G6PD], phosphogluconate dehydrogenase [PGD], transketolase [TKT], and transaldolase 1 [TALDO1]) and de novo nucleotide synthesis (phosphoribosyl pyrophosphate amidotransferase [PPAT] and methylenetetrahydrofolate dehydrogenase 2 [MTHFD2]) were decreased by the NRF2 knockdown (Figure 1B). Genes encoding enzymes for NADPH synthesis (malic enzyme 1 [ME1] and isocitrate dehydrogenase 1 [IDH1]) were also decreased (Figure 1B). We also confirmed the reduction of the enzyme proteins encoded by these genes in the NRF2-knockdown cells (Figure 1C).
- D-ribulose 5-phosphate (small molecule) up-regulates the quantity of D-xylulose 5-phosphate(2-) (small molecule) as its precursor.
  Evidence (PMID 34775382; Homo sapiens): The reversible nonoxidative phase starts with Ru5P that is transformed into ribose-5-phosphate (R5P) by ribulose-5-phosphate isomerase. R5P is an essential component of purine and pyrimidine nucleotides biosynthesis. Ru5P may also be converted into xylulose-5-phosphate by ribulose-5-phosphate-3-epimerase, which was reported to enhance glycolytic flux.
- D-ribulose 5-phosphate (small molecule) up-regulates the quantity of D-ribofuranose 5-phosphate(2-) (small molecule) as its precursor.
  Evidence (PMID 34775382; Homo sapiens): The reversible nonoxidative phase starts with Ru5P that is transformed into ribose-5-phosphate (R5P) by ribulose-5-phosphate isomerase. R5P is an essential component of purine and pyrimidine nucleotides biosynthesis. Ru5P may also be converted into xylulose-5-phosphate by ribulose-5-phosphate-3-epimerase, which was reported to enhance glycolytic flux.
- TKT (Transketolase) up-regulates the quantity of D-glyceraldehyde 3-phosphate(2-) (small molecule) by chemical modification.
  Evidence (PMID 24929114; Homo sapiens): Transketolase (TK, EC 2.2.1.1) is the key rate-limiting enzyme of the non-oxidative branch of the pentose phosphate pathway of carbohydrate transformation. TKs (with the exception of the enzymes of mammalian origin) are characterized by broad substrate specificity. Xylulose 5-phosphate (X5P), fructose 6-phosphate (F6P), erythrulose 4-phosphate, and sedoheptulose 7-phosphate are typical donor substrates of TK; ribose 5-phosphate (R5P), glyceraldehyde 3-phosphate (G3P), and erythrose 4-phosphate are typical acceptor substrates.
- TKT up-regulates the quantity of sedoheptulose 7-phosphate (small molecule) by chemical modification.
  Evidence (PMID 24929114; Homo sapiens): Transketolase (TK, EC 2.2.1.1) is the key rate-limiting enzyme of the non-oxidative branch of the pentose phosphate pathway of carbohydrate transformation. TKs (with the exception of the enzymes of mammalian origin) are characterized by broad substrate specificity. Xylulose 5-phosphate (X5P), fructose 6-phosphate (F6P), erythrulose 4-phosphate, and sedoheptulose 7-phosphate are typical donor substrates of TK; ribose 5-phosphate (R5P), glyceraldehyde 3-phosphate (G3P), and erythrose 4-phosphate are typical acceptor substrates.
- TALDO1 (Transaldolase) up-regulates the quantity of D-erythrose 4-phosphate(2-) (small molecule) by chemical modification.
  Evidence (PMID 19401148; Homo sapiens): Transaldolase (TAL, sedoheptulose 7-phosphate: d-glyceraldehyde 3-phosphate dihydroxyacetone transferase; EC number 2.2.1.2) is a cofactor-less enzyme of the pentose phosphate pathway (PPP) (Fig. 1A and B). It catalyzes the reversible transfer of a three carbon unit ("dihydroxyacetone") between various sugar phosphates (from 3 to 8 carbon atoms in length). Physiological donor compounds are ketose sugar phosphates as fructose 6-phosphate or sedoheptulose 7-phosphate. Acceptor compounds are aldose sugar phosphates as glyceraldehyde 3-phosphate and erythrose 4-phosphate.
- TALDO1 up-regulates the quantity of β-D-fructose 6-phosphate (small molecule) by chemical modification.
  Evidence (PMID 19401148; Homo sapiens): Transaldolase (TAL, sedoheptulose 7-phosphate: d-glyceraldehyde 3-phosphate dihydroxyacetone transferase; EC number 2.2.1.2) is a cofactor-less enzyme of the pentose phosphate pathway (PPP) (Fig. 1A and B). It catalyzes the reversible transfer of a three carbon unit ("dihydroxyacetone") between various sugar phosphates (from 3 to 8 carbon atoms in length). Physiological donor compounds are ketose sugar phosphates as fructose 6-phosphate or sedoheptulose 7-phosphate. Acceptor compounds are aldose sugar phosphates as glyceraldehyde 3-phosphate and erythrose 4-phosphate.
- PGD (6-phosphogluconate dehydrogenase, decarboxylating) up-regulates the quantity of NADPH(4-) (small molecule) by chemical modification.
  Evidence (PMID 24769394; Homo sapiens): The major NADPH-producing enzymes in the cell are glucose-6-phosphate dehydrogenase (G6PD) and 6-phosphogluconate dehydrogenase (6PGD) in the pentose phosphate pathway (PPP), malic enzyme (ME) in the pyruvate cycling pathway, and isocitrate dehydrogenase (IDH) in the tricarboxylic acid (TCA) cycle
- PGD up-regulates the quantity of D-ribulose 5-phosphate (small molecule) by chemical modification.
  Evidence (PMID 34775382; Homo sapiens): 6 PG undergoes oxidative decarboxylation by 6-phosphogluconate dehydrogenase (6PGD) producing Ru5P and the second NADPH molecule.

Genes: DERA, G6PD, ME1, ME2, MYC, NFE2L2, PGD, PGLS, PGM2, PRPS1, PRPS2, RBKS, RPE, RPEL1, RPIA, SHPK, TALDO1, TKT, TP53